Reaction: 3-O-[N-Acetyl-beta-D-galactosaminyl-(1->3)-N-acetyl-beta-D-glucosaminyl-(1->4)-alpha-D-mannosyl]-L-threonyl-[protein] (MNXM148646) + H(+) (MNXM1) + ATP (MNXM3) = 3-O-[N-Acetyl-beta-D-galactosaminyl-(1->3)-N-acetyl-beta-D-glucosaminyl-(1->4)-alpha-D-(6-phospho)mannosyl]-L-threonyl-[protein] (MNXM166220) + ADP (MNXM40333)
Mass and charge balanced.

The same reaction in each source database:
- KEGG: ATP + 3-O-[N-Acetyl-beta-D-galactosaminyl-(1->3)-N-acetyl-beta-D-glucosaminyl-(1->4)-alpha-D-mannosyl]-L-threonyl-[protein] <=> ADP + 3-O-[N-Acetyl-beta-D-galactosaminyl-(1->3)-N-acetyl-beta-D-glucosaminyl-(1->4)-alpha-D-(6-phospho)mannosyl]-L-threonyl-[protein]

Names: ATP:3-O-[N-acetyl-beta-D-galactosaminyl-(1->3)-N-acetyl-beta-D-glucosaminyl-(1->4)-alpha-D-mannosyl]-L-threonyl-[protein] 6-phosphotransferase; glycoprotein-mannosyl O(6)-kinase
EC numbers: 2.7.1.183 (glycoprotein-mannosyl O(6)-kinase)
Source identifiers: KEGG R11400
MetaNetX MNXR114697
